benzoyl-CoA biosynthesis

Organism: Arabidopsis thaliana
Source: AraCyc PMN 17

Identifier: PWY-6458
Pathway class: Aromatic Compound Biosynthesis
Linked pathways: salicylate -> volatile benzenoid biosynthesis I (ester formation)
References: PMID 12511484, 11219576, 12502351, 15286288

Summary:
Supporting evidence for this pathway in Arabidopsis thaliana col: This pathway is on the list of Accept-If-Predicted Pathways (AIPP) generated for the COMET project, which includes pathways that are present widely throughout the plant kingdom. The AIPP list contains pathways that are automatically accepted if they are predicted for any plant species database. However, AIPP pathways are not automatically imported into databases if they are not predicted by the Pathologic program. Summary from MetaCyc: General Background Benzoyl-CoA is an important precursor to a number of different compounds. In plants, volatile benzenoids derived from benzoyl-CoA, such as benzyl benzoate, can serve as aroma compounds [PMID 12226525, 15326281, 15286288] or defense signals [PMID 19400653, 19820324]. Meanwhile, polyketides derived from benzoyl-CoA in bacteria may have antibiotic and other effects [PMID 12502351]. About This Pathway Following the initial activation of trans-cinnamic acid with CoA in the cinnamoyl-CoA biosynthesis pathway, the three reactions shown in this pathway are expected to share similarities with the β-oxidation process involved in fatty acid metabolism. These reactions, from (E)-cinnamoyl-CoA to benzoyl-CoA will likely require the sequential activities of an enoyl-CoA hydratase, a dehydrogenase, and a thiolase [PMID 15286288]. Enzymes catalyzing two of these steps have been identified in bacteria [PMID 12502351], but the dehydrogenase has not yet been found. In plants, none of the enzymes predicted to participate in this pathway have been cloned or characterized to date, but radiotracer studies provide strong evidence for the existence of this pathway [PMID 11219576].

Reaction steps:
1. (E)-cinnamoyl-CoA + H2O <=> (S)-3-hydroxy-3-phenylpropanoyl-CoA (EC 4.2.1.17; RXN-2002)
   no enzyme is linked to this step in the database
2. (S)-3-hydroxy-3-phenylpropanoyl-CoA + NAD+ => 3-oxo-3-phenylpropanoyl-CoA + NADH + H+ (EC 1.1.1.35; RXN-2003)
   no enzyme is linked to this step in the database
3. 3-oxo-3-phenylpropanoyl-CoA + coenzyme A <=> benzoyl-CoA + acetyl-CoA (EC 2.3.1.16; RXN-2006)
   no enzyme is linked to this step in the database
